FRE2 (SGD:S000001703)
GO-CAM causal activity model. Organism: Saccharomyces cerevisiae S288C.

Annotated activities:
- FRE2 has ferric-chelate reductase activity [direct assay: PMID 8164662]
- FRE2 acts in iron ion transport [direct assay: PMID 8164662]
- FRE2 acts in copper ion import [direct assay: PMID 9153234]
- FRE2 acts in nuclear-transcribed mRNA catabolic process, nonsense-mediated decay [direct assay: PMID 31322728]
Other statements:
- FRE2 (located in fungal-type vacuole) [high throughput direct assay: PMID 26928762]
- FRE2 (located in plasma membrane) [direct assay: PMID 8164662]